hsa-miR-598-3p
Homo sapiens, DIANA-TarBase

Experimentally supported targets (7):
ALCAM, ENSG00000198518, GTF3C1, NUS1, RNF213, URI1, WSB1
